Relations of Homo sapiens WNT10B in Comparative Toxicogenomics Database, through Pathway Commons
Pathway Commons computed the links between genes from records about chemicals. Many just mean that two genes share a chemical or a treatment in the cited papers.

WNT10B has its expression controlled by NOG [PMID 27188386].
WNT10B is affected by 17beta-estradiol [PMID 12437293, 23019147, 25210133, 31614463]; 4,4'-sulfonyldiphenol [PMID 31601247]; BKM120 [PMID 36139627]; Copper [PMID 20971185, 30911355]; N(alpha)-methyl-L-tryptophan [PMID 31054353]; N-Nitrosopyrrolidine [PMID 32234424]; O-methyleugenol [PMID 32234424]; aflatoxin B1 [PMID 22100608]; all-trans-retinoic acid [PMID 33167477]; benzo[a]pyrene [PMID 27901495, 32234424]; benzo[a]pyrene diol epoxide I [PMID 19150397]; butanal [PMID 26079696]; cadmium atom [PMID 35301059]; carbamazepine [PMID 25979313]; chelator [PMID 30911355]; cisplatin [PMID 27392435]; dorsomorphin [PMID 27188386]; fenvalerate [PMID 12437293]; lead(0) [PMID 28903495]; panobinostat [PMID 26272509, 27188386]; perfluorohexanesulfonic acid [PMID 25812627]; perfluorononanoic acid [PMID 25812627]; perfluorooctane-1-sulfonic acid [PMID 25812627]; perfluorooctanoic acid [PMID 25812627]; permethrin [PMID 12437293].
WNT10B is affected by phenothrin [PMID 12437293]; silicon dioxide [PMID 25895662]; sotorasib [PMID 36139627]; tamoxifen [PMID 15590111]; trametinib [PMID 36139627]; trichostatin A [PMID 24935251].